Dll1 (MGI:MGI:104659)
GO-CAM causal activity model. Organism: Mus musculus.

Annotated activities:
- Dll1 acts causally upstream of or within negative regulation of inner ear auditory receptor cell differentiation (occurs in organ of Corti) [PMID 16495313]
- Dll1 acts causally upstream of or within inner ear development (results in development of utricle epithelium) [PMID 16495313]
- Dll1 acts causally upstream of or within somite specification [PMID 14960495]
- Dll1 acts causally upstream of or within positive regulation of gene expression [PMID 11076679]
- Dll1 acts causally upstream of or within inner ear development (results in development of organ of Corti) [PMID 16495313]
- Dll1 acts causally upstream of or within negative regulation of cell differentiation (occurs in organ of Corti) [PMID 16495313]
- Dll1 acts causally upstream of or within positive regulation of Notch signaling pathway [PMID 15574878]
- Dll1 acts causally upstream of or within inner ear development (results in development of saccule epithelium) [PMID 16495313]
- Dll1 acts causally upstream of or within negative regulation of myeloid cell differentiation [PMID 16621992]
- Dll1 acts causally upstream of or within compartment pattern specification [PMID 12001066]
- Dll1 acts causally upstream of or within somitogenesis [PMID 15902259]
- Dll1 acts causally upstream of or within regulation of neurogenesis [PMID 19389377]
- Dll1 acts causally upstream of or within negative regulation of neuron differentiation [PMID 20081190]
- Dll1 acts causally upstream of or within negative regulation of cell differentiation (occurs in pancreas) [PMID 10476967]
- Dll1 acts causally upstream of or within cell-cell signaling [PMID 16621992]
- Dll1 acts causally upstream of or within determination of left/right symmetry [PMID 12730124]
- Dll1 has protein binding; input Notch1 [PMID 15574878]
- Dll1 has protein binding; input Psen1 [PMID 12794186]
- Dll1 has protein binding; input Mib1 [PMID 16000382]
Other statements:
- Dll1 (located in cytoplasmic vesicle) [PMID 16000382]
- Dll1 (located in plasma membrane) [PMID 16000382]